Target: PFN1
Organism: Homo sapiens
Identifier: P07737
Protein name: Profilin-1

Regulation collected from pathway and interaction resources:
1. ROCK1 (Rho-associated protein kinase 1) inhibits PFN1 [PhosphoSite, REACH, SIGNOR, iPTMnet; PMID 18573880, 22479341, 25084196, 25681442, 29849894]
2. KDR (Vascular endothelial growth factor receptor 2) acts on PFN1 [HPRD, PhosphoSite, REACH, Sparser, iPTMnet, phosphoELM; PMID 24747440, 23000962, 27669692]
3. RHOA (Transforming protein RhoA) activates PFN1 [REACH, SIGNOR, Sparser, Wang; PMID 22479341, 27228149, 22820501]
4. DAAM1 (Disheveled-associated activator of morphogenesis 1) activates PFN1 [SPIKE; PMID 17021034]
5. PPP1CA (Serine/threonine-protein phosphatase PP1-alpha catalytic subunit) activates PFN1 [SIGNOR; PMID 22479341]
6. PRKACA (cAMP-dependent protein kinase catalytic subunit alpha) acts on PFN1 [PhosphoSite; PMID 34235154]
7. SRC (Proto-oncogene tyrosine-protein kinase Src) acts on PFN1 [HPRD, PhosphoSite, REACH, Sparser, iPTMnet, phosphoELM; PMID 23000962]
8. Signalling regulators without a cited paper, each activates PFN1: DIAPH2 [Cui2007, Wang]
9. STAT3 (Signal transducer and activator of transcription 3) induces transcription of PFN1 [ExTRI, GEREDB, NTNU.Curated; PMID 18230613]
10. Transcription factors without a cited paper, each regulates transcription of PFN1: MYC [HOCOMOCO, JASPAR, RegNetwork, TRED, DoRothEA confidence C]
11. hsa-miR-182* targets the mRNA of PFN1 [ncRDeathDB; PMID 23430586]
12. hsa-miR-182-5p targets the mRNA of PFN1 [miRTarBase, ncRDeathDB; PMID 23430586]
13. Phosphorylation at Ser72 by PRKACA [PhosphoSite]
14. Phosphorylation at Tyr129 by KDR [HPRD, PhosphoSite, REACH, Sparser, phosphoELM; PMID 23000962, 27669692]; SRC [HPRD, PhosphoSite, REACH, Sparser, phosphoELM; PMID 23000962]
15. Phosphorylation at Ser138 by ROCK1 [PhosphoSite, REACH, SIGNOR; PMID 22479341, 29849894]; PPP1CA [SIGNOR; PMID 22479341]; PRKACA [PhosphoSite]
16. Binding partners, no direction known: ACTA1 [HPRD, SPIKE; PMID 8413665, 16189514]; AFDN [HPRD, InnateDB, Lit-BM-17; PMID 10922060]; CRMP1 [HPRD, SPIKE; PMID 16169070]; DLG5 [HPRD, SPIKE; PMID 16169070]; DNM2 [Adhesome, HPRD, Wang; PMID 12419186, 16319076]; ENAH [Adhesome, HPRD, Wang; PMID 8861907, 9473484]; ERG28 [HPRD, SPIKE; PMID 16169070]; FMNL1 [HPRD, SPIKE; PMID 10958683, 16189514]; LRIF1 [HPRD, SPIKE; PMID 16169070]; PALLD [Adhesome, Wang; PMID 16367745]; TLE1 [HPRD, SPIKE; PMID 16169070]; UNC119 [HPRD, SPIKE; PMID 16169070]; VASP [Adhesome, HINT, HPRD, Lit-BM-17, SPIKE, Wang; PMID 10882740, 7737110, 17914456, 18689676, 35271311, 16189514]; WASF1 [HINT, HPRD, IntAct, Lit-BM-17; PMID 35271311, 9843499]; WASL [BioGRID, HINT, HPRD; PMID 10867004, 35271311, 9822597]; XPO6 [HPRD, SPIKE; PMID 14592989, 16189514]

Intercellular roles and location: extracellular, intracellular, intracellular intercellular related
NetPath pathways: Epidermal growth factor receptor (EGFR)